MNXR123009: RXN-9822.c

Reaction: UDP + digiproside + H(+) = UDP-alpha-D-fucopyranose + digitoxigenin
Mass and charge balanced.
EC numbers: 2.4.1.M57

The same reaction in each source database:
- MetaCyc RXN-9822: UDP-alpha-D-fucopyranose + digitoxigenin => digiproside + UDP + H+
- ModelSEED rxn25862 (RXN-9822.c): Cerberigenin + UDP-fucose = UDP + digiproside
